Ddit3: innate immunity interactions
Curated in InnateDB. Organism: Mus musculus.

- Ppargc1a interacts with Ddit3 (physical association; Ppargc1a dna). chromatin immunoprecipitation assay, preadipocyte cell line, PMID 19491401